Organism: Pseudomonas aeruginosa PAO1
Location: Cytoplasmic Membrane
General function: signal transduction, phosphorylation, phosphorelay signal transduction system
Specific function: phosphorelay sensor kinase activity, signal transducer activity, transferase activity, transferring phosphorus-containing groups

## Gene Ontology
Component: membrane
Function: phosphorelay sensor kinase activity; signal transducer activity; transferase activity, transferring phosphorus-containing groups
Process: signal transduction; phosphorylation; phosphorelay signal transduction system

Protein: Lost Adherence Sensor, LadS Lost Adherence Sensor, LadS (ladS, PA3974)